One subsystem of iAT_PLT_636, a genome-scale metabolic model of Homo sapiens: 6 reactions and 7 genes.

reaction | equation | compartment | EC | gene rule | PMID
L-Phenylalanine carboxy-lyase | H+ + L-Phenylalanine -> CO2 + Phenethylamine | cytosol | 4.1.1.53, 4.1.1.28 | DDC | -
Phenethylamine oxidase | H2O + O2 + Phenethylamine -> Hydrogen peroxide + Ammonium + Phenylacetaldehyde | cytosol | 1.4.3.4, 1.4.3.22, 1.4.3.21, 1.4.3.6 | MAOA or MAOB | -
Aldehyde dehydrogenase (phenylacetaldehyde, NADP) | H2O + NADP+ + Phenylacetaldehyde -> 2 H+ + NADPH + Phenylacetic acid | cytosol | 1.2.1.19, 1.2.1.5 | ALDH3A1 or ALDH1A3 or ALDH3B1 or ALDH3B2 | -
Phenylacetate-CoA ligase | ATP + CoA + Phenylacetic acid -> AMP + Phenylacetyl-CoA + Diphosphate | cytosol | 6.2.1.30 | - | -
Phenylacetyl-CoA:L-glutamine alpha-N-phenylacetyltransferase | L-Glutamine + Phenylacetyl-CoA -> CoA + Alpha-N-Phenylacetyl-L-glutamine | cytosol | 2.3.1.14 | - | -
Aldehyde dehydrogenase (phenylacetaldehyde, NAD) | H2O + NAD+ + Phenylacetaldehyde -> 2 H+ + NADH + Phenylacetic acid | cytosol | 1.2.1.5, 1.2.1.39 | ALDH3A1 or ALDH1A3 or ALDH3B1 or ALDH3B2 | -

Subsystem: Phenylalanine metabolism